# Inner membrane ABC transporter permease protein ycjO (ycjO, b1311, UniProt P0AFR7)

Organism: Escherichia coli K-12 MG1655
Location: Cell inner membrane; Multi-pass membrane protein
General function: Involved in transporter activity
Specific function: Probably part of the binding-protein-dependent transport system ycjNOP. Probably responsible for the translocation of the substrate across the membrane

## Gene Ontology
Component: cell part; membrane
Function: transporter activity
Process: establishment of localization; transport

## References
PMID 9097039, PMID 9278503, PMID 15919996, PMID 16738553